# CBK1

Organism: Saccharomyces cerevisiae
Source: iPTMnet
Note: the organism is that of the substrates

Substrates (phosphorylation sites) (3):
- CBK1 (serine/threonine protein kinase CBK1): S570 (PhosphoGRID); PMID 17145962, 19967545
- SSD1 (mRNA-binding translational repressor SSD1): S126 (PhosphoGRID); S152 (PhosphoGRID); S164 (PhosphoGRID); S228 (PhosphoGRID); S293 (PhosphoGRID); S319 (PhosphoGRID); S42 (PhosphoGRID); T261 (PhosphoGRID); PMID 19684113, 19779198, 19962308, 21177495, 17287358, 17330950, 17563356, 20702584
- ACE2 (DNA-binding transcription factor ACE2): S122 (PhosphoGRID); S137 (PhosphoGRID); PMID 15665377, 18715118, 19684113, 19779198, 20573982
